Candidate Homo sapiens genes, from OCR of the figure and alias matching: MBTPS1, PCSK7, PC, SFTPC

Caption: Ceramides (Cer) are generated from the sphingomyelinase pathway and other pathways such as the salvage pathway and the de novo synthesis pathway (not shown in this scheme). Sphingosine (SPH) which can be formed from the degradation and recycling of complex sphingolipids and glycosphingolipids in an acidic environment (salvage pathway) may also contribute to Cer metabolism. SPH is phosphorylated by SPH kinase to sphingosine-1-phosphate (S1P), a bioactive lipid intermediates with several effects. In addition to Cer, SPC is another biologically active lipid metabolite generated from sphingomyelin (SM) under the action of a SM-deacylase. Secreted SPC is likely a substrate for autotaxin (ATX), an exoenzyme with lysophospholipase D activity, which leads to S1P generation. Alternatively, S1P can be converted from SPC by ectonucleotide pyrophosphatase/phosphodiesterases (ENPPs). SPC and S1P can both induce their effects through binding to G-protein coupled receptors present on different cell types. It cannot be excluded that an intracellular SPC—> S1P conversion also occurs by a yet unidentified SPC-ase, and not SPC but rather S1P is secreted from cells predominantly. Extracellular S1P might be converted back to SPC through not yet identified enzyme(s). Substantial amounts of extracellular SPC and S1P are loaded to preβ-HDL particles and therefore they may contribute to the composition and/or maturation of α-HDL lipoproteins. UC: unesterified cholesterol, PC: phosphatidylcholine, LPC: lysophosphatidylcholine, PM: plasma membrane.
Paper: Increased Levels of Sphingosylphosphorylcholine (SPC) in Plasma of Metabolic Syndrome Patients. Nahed El-Najjar, et al. PLoS One. 2015;10(10):e0140683. PMC4605593, F4
Pathway figure: Increased Levels of Sphingosylphosphorylcholine (SPC) in Plasma of Metabolic Syndrome Patients
